dnaaf11 (ZFIN:ZDB-GENE-040827-2)
Organism: Danio rerio
Type: Gene Ontology causal activity model

Annotated activities:
- dnaaf11 acts causally upstream of or within convergent extension involved in gastrulation [PMID 18539122]
- dnaaf11 acts causally upstream of or within embryonic heart tube morphogenesis [PMID 9334285]
- dnaaf11 acts causally upstream of or within cilium movement involved in cell motility [PMID 19395640]
- dnaaf11 acts causally upstream of or within dorsal/ventral pattern formation [PMID 18539122]
- dnaaf11 acts causally upstream of or within heart looping [PMID 9334285]
- dnaaf11 acts causally upstream of or within pronephros development [PMID 19395640]
- dnaaf11 acts causally upstream of or within heart jogging [PMID 9334285]
- dnaaf11 acts causally upstream of or within epithelial cilium movement involved in extracellular fluid movement [PMID 23858445]
- dnaaf11 acts causally upstream of or within motile cilium assembly [PMID 23858445]
- dnaaf11 acts causally upstream of or within determination of left/right symmetry [PMID 19395640]
- dnaaf11 acts causally upstream of or within cilium assembly [PMID 17576052]
- dnaaf11 has protein binding [PMID 19395640]
Other statements:
- dnaaf11 (located in cytoplasm) [PMID 18539122]